An enzyme class
Reactions measured:
- O2 + L-Pipecolate <-> H2O2 + 2,3,4,5-Tetrahydropyridine-2-carboxylate
- H2O + L-Proline + O2 <-> NH3 + H2O2 + 2-Oxopentanoate

EC 1.5.3.7, L-pipecolate oxidase (SABIO-RK enzyme)
Other names: L-pipecolate:oxygen 1,6-oxidoreductase; pipecolate oxidase; L-pipecolic acid oxidase
Class: Oxidoreductases > Acting on the CH-NH group of donors > With oxygen as acceptor